two-component response regulator PhoP (phoP, PA1179)

Organism: Pseudomonas aeruginosa PAO1
Location: Cytoplasmic
General function: phosphorelay signal transduction system, regulation of transcription, DNA-templated, positive regulation of phospholipid biosynthetic process, cellular response to antibiotic
Specific function: DNA binding

Gene Ontology
Function: DNA binding
Process: phosphorelay signal transduction system; regulation of transcription, DNA-templated; positive regulation of phospholipid biosynthetic process; cellular response to antibiotic